Organism: Polaribacter irgensii 23-P
Source: RegPrecise 3
Regulator type: Transcription factor
Size: 1 genes in 1 operons
Method: comparative genomics reconstruction; positions are relative to the first gene's start codon

Regulated operons:
Operon omp
  Site: AACCGGACTAT-(12)-AACTGGACTAG-(4)-GTCGTCCGGAA at -93 (score 14.7)
  omp (PI23P_03222): TonB-dependent receptor domain protein, putative outer membrane transporter

Regulon: Fjoh_4822 regulon
Biological process: Metabolite transport
Regulator family: GntR/MocR
Regulator locus tag: PI23P_03227
Regulog: Fjoh_4822 - Flavobacteria
